Data on one enzyme class from the literature (BRENDA)
Reaction: taxifolin + NAD(P)H + H+ + O2 = 2,3-dihydrogossypetin + NAD(P)+ + H2O
Natural substrates and products in Lotus japonicus: taxifolin + NADPH + H+ + O2 -> 2,3-dihydrogossypetin + NADP+ + H2O [Hiraga 2021]
Substrates and products in Lotus japonicus: apigenin + NADPH + H+ + O2 -> isoscutellarein + NADP+ + H2O [Hiraga 2021]; eriodictyol + NADPH + H+ + O2 -> 6-hydroxyeriodictyol + NADP+ + H2O [Hiraga 2021]; eriodictyol + NADPH + H+ + O2 -> 8-hydroxyeriodictyol + NADP+ + H2O [Hiraga 2021]; kaempferol + NADPH + H+ + O2 -> herbacetin + NADP+ + H2O [Hiraga 2021]; luteolin + NADPH + H+ + O2 -> 8-hydroxyluteolin + NADP+ + H2O [Hiraga 2021]; broad substrate acceptance of enzyme LjF8H, overview [Hiraga 2021]; naringenin + NADPH + H+ + O2 -> isocarthamidin + NADP+ + H2O [Hiraga 2021]; quercetin + NADPH + H+ + O2 -> gossypetin + NADP+ + H2O [Hiraga 2021]; taxifolin + NADPH + H+ + O2 -> 6-hydroxytaxifolin + NADP+ + H2O [Hiraga 2021]
Cofactors in Lotus japonicus: FAD [Hiraga 2021]; NADPH [Hiraga 2021]
Function in Lotus japonicus: evolution (Lotus japonicus synthesizes and accumulates gossypetin glycosides in flower, thereby impacting on the tone of the yellow color in petals, possible F8H responsible for gossypetin synthesis in petals. Enzyme LjF8H is class-A flavoprotein monooxygenase) [Hiraga 2021]; physiological function (enzyme LjF8H has high relative expression in the early flowering developmental stage, implying that LjF8H may also contribute for flower pigment synthesis before flowering) [Hiraga 2021]
Localisation in Lotus japonicus: microsome [Hiraga 2021]
Source tissue in Lotus japonicus: flower (LjF8H has high relative expression in the early flowering developmental stage) [Hiraga 2021]; flower bud [Hiraga 2021]; LjF8H expression pattern, overview [Hiraga 2021]; petal [Hiraga 2021]; seedling [Hiraga 2021]
pH optimum in Lotus japonicus: 7 (assay at) [Hiraga 2021]
Temperature optimum in Lotus japonicus: 30 °C (assay at) [Hiraga 2021]
Cloning in Lotus japonicus: gene LjB13E21 or LjF8H, DNA and amino acid sequence determination and analysis, phylogenetic analysis, functional recombinant enzyme expression in Arabidopsis thaliana strain Col-0 seedlings under the control of a CaMV35S promoter using a pBE2113 vector via transfection method using Agrobacterium tumefaciens strain (GV3101::pMP90), and recombinant expression in Saccharomyces cerevisiae strain BJ2168 microsomes, semi-quantitative RT-PCR enzyme expression analysis [Hiraga 2021]
Natural substrates and products in Pseudomonas sp.: taxifolin + NADH + O2 -> 2,3-dihydrogossypetin + NAD+ + H2O [Jeffrey 1972]; taxifolin + NADPH + O2 -> 2,3-dihydrogossypetin + NADP+ + H2O [Jeffrey 1972]
Substrates and products in Pseudomonas sp.: (-)-fustin + NADH + O2 -> ? + NAD+ + H2O (product: product not identified) [Jeffrey 1972]
Cofactors in Pseudomonas sp.: FAD [Jeffrey 1972]; NADH (twice oxidized compared to NADPH) [Jeffrey 1972]; NADPH [Jeffrey 1972]
Source tissue in Pseudomonas sp.: cell culture [Jeffrey 1972]
pH optimum in Pseudomonas sp.: 8 [Jeffrey 1972]
pH stability in Pseudomonas sp.: 6 (20% of maximal activity) [Jeffrey 1972]
Thermal stability in Pseudomonas sp.: 40 °C (25% loss of activity in 10 min) [Jeffrey 1972]; 50 °C (95% loss of activity in 10 min) [Jeffrey 1972]
Purification in Pseudomonas sp.: partial [Jeffrey 1972]
Natural substrates and products in Lotus japonicus Miyakojima MG-20: taxifolin + NADPH + H+ + O2 -> 2,3-dihydrogossypetin + NADP+ + H2O [Hiraga 2021]
Substrates and products in Lotus japonicus Miyakojima MG-20: apigenin + NADPH + H+ + O2 -> isoscutellarein + NADP+ + H2O [Hiraga 2021]; eriodictyol + NADPH + H+ + O2 -> 6-hydroxyeriodictyol + NADP+ + H2O [Hiraga 2021]; eriodictyol + NADPH + H+ + O2 -> 8-hydroxyeriodictyol + NADP+ + H2O [Hiraga 2021]; broad substrate acceptance of enzyme LjF8H, overview [Hiraga 2021]

Enzyme: EC 1.14.13.19: taxifolin 8-monooxygenase.
Class: Oxidoreductases > Acting on paired donors, with incorporation or reduction of molecular oxygen > With NADH or NADPH as one donor, and incorporation of one atom of oxygen into the other donor
Synonyms: taxifolin hydroxylase
MetaCyc pathways: gossypetin metabolism
Protein in Lotus japonicus: A0A830U7D1 (Lotus corniculatus var. japonicus) [Hiraga 2021]
Names used in Lotus japonicus: F8H [Hiraga 2021]; flavin monooxygenase-like flavonoid 8-hydroxylase [Hiraga 2021]; flavonoid 8-hydroxylase [Hiraga 2021]; LjF8H [Hiraga 2021]
Protein in Pseudomonas sp.: studied in [Jeffrey 1972]
Protein in Lotus japonicus Miyakojima MG-20: A0A830U7D1 (Lotus corniculatus var. japonicus) [Hiraga 2021]

References:
[Jeffrey 1972] Jeffrey, A.M.; Knight, M.; Evans, W.C. The bacterial degradation of flavonoids. Hydroxylation of the A-ring of taxifolin by a soil pseudomonad (1972), Biochem. J., 130, 373-381.
[Hiraga 2021] Hiraga, Y.; Shimada, N.; Nagashima, Y.; Suda, K.; Kanamori, T.; Ishiguro, K.; Sato, Y.; Hirakawa, H.; Sato, S.; Akashi, T.; Tanaka, Y.; Ohta, D.; Aoki, K.; Shibata, D.; Suzuki, H.; Kera, K. Identification of a flavin monooxygenase-like flavonoid 8-hydroxylase with gossypetin synthase activity from Lotus japonicus (2021), Plant Cell Physiol., 62, 411-423 .